LexA regulon
Mycobacterium tuberculosis H37Rv, RegPrecise 3

Biological process: SOS response
Effector: DNA damage
Regulator family: LexA
Regulator locus tag: Rv2720
Regulog: LexA - Mycobacteriaceae
Regulator type: Transcription factor
Regulation mode: repressor
Size: 15 genes in 11 operons
Method: comparative genomics reconstruction; positions are relative to the first gene's start codon

Regulated operons:
Operon ruvC-ruvA-ruvB
  Site: TCGAACGATTGTTCGG at -37 (score 5.1)
  ruvC (Rv2594c): Crossover junction endodeoxyribonuclease RuvC (EC 3.1.22.4)
  ruvA (Rv2593c): Holliday junction DNA helicase RuvA
  ruvB (Rv2592c): Holliday junction DNA helicase RuvB
Operon Rv0336
  Site: TCGAAAGTATGTTCGA at -32 (score 5.2)
  Rv0336: Conserved hypothetical protein
Operon splB
  Site: TAGAACGGTTGTTCGA at -24 (score 5.1)
  splB (Rv2578c): DNA repair photolyase
Operon alkB
  Site: TCGAACGAATGTGCGA at -8 (score 5.3)
  alkB (Rv1000c): DNA repair system specific for alkylated DNA
Operon Rv3395c-COG0389
  Site: TCGAACATATTTTCGA at -30 (score 5.4)
  Rv3395c: Recombinase-like hypothetical protein
  COG0389 (Rv3394c): DNA polymerase-like protein PA0670
Operon Rv3074
  Site: TCGAACACATGTTCGA at -8 (score 5.9)
  Rv3074: Conserved hypothetical protein
Operon dnaE2
  Site: TCGAACAATTGTTCGA at -29 (score 5.7)
  dnaE2 (Rv3370c): DNA polymerase III alpha subunit (EC 2.7.7.7)
Operon recA-recX
  Site: TCGAACAGGTGTTCGG at -123 (score 5.4)
  recA (Rv2737c): Recombinase A
  recX (Rv2736c): Regulatory protein RecX
Operon lexA
  Sites: CCGAACATTTGATCGA at -238 (score 5); TCGAACACATGTTTGA at -105 (score 5.6)
  lexA (Rv2720): SOS-response repressor and protease LexA (EC 3.4.21.88)
Operon PF02720
  Site: TCGAACGTATGTTCGA at -8 (score 5.7)
  PF02720 (Rv3776): HNH endonuclease
Operon Rv0336
  Site: TCGAAAGTATGTTCGA at -32 (score 5.2)
  Rv0336 (Rv0515): Conserved hypothetical protein
